Reaction: C00399_biomass = ubiquinone-2
Not balanced or not checked.
Compounds:
- C00399_biomass (MNXM496870; seedM:cpd29937)
- ubiquinone-2 (MNXM723089; chebi:46372), C19H26O4, charge 0, SMILES COC1=C(OC)C(=O)C(C/C=C(\C)CCC=C(C)C)=C(C)C1=O

The same reaction in each source database:
- ModelSEED: Q = C00399_biomass

Names: V0005

Source identifiers: ModelSEED rxn31741
MetaNetX MNXR180045
